Acrylamide
Chlorocebus aethiops, Comparative Toxicogenomics Database, MeSH D020106

Effects on cell and tissue processes:
- Acrylamide affects ATP metabolic process, in COS Cells (PMID 32949729)
- [Acrylamide affects ATP metabolic process] which results in decreased abundance of Adenosine Triphosphate, in COS Cells (PMID 32949729)
- Acrylamide results in increased negative regulation of cell population proliferation, in COS Cells (PMID 32949729)
